Changes in the methylation state of parentally imprinted genes lead to attenuation of GH/INS/IGF signaling in VSELs
Prolonged Growth Hormone/Insulin/Insulin-like Growth Factor Nutrient Response Signaling Pathway as a Silent Killer of Stem Cells and a Culprit in Aging. Mariusz Z. Ratajczak, et al. Stem Cell Rev. 2017;13(4):443-453. PMC5493720, F2

Changes in the methylation state of parentally imprinted genes lead to attenuation of GH/INS/IGF signaling in VSELs. VSELs are deposited in adult tissues as a backup population for tissue-committed stem cells (TCSCs). Due to erasure of paternal imprinting at the Igf2-H19 locus, VSELs do not express endogenous IGF-2 and, through the activity of H19 gene-derived miRNA675, downregulate expression of the IGF-1 and INS receptors, which decreases their sensitivity to the circulating IGF-1, INS and IGF-2 activating GH/INS/IGF signaling axis. At the same time, due to hypermethylation of the DMR at the Igf2R locus by upregulating expression of the non-signaling IGF-2 receptor (which serves as molecular bin for IGF-2), these cells additionally attenuate responsiveness to circulating IGF-2. During aging, gradual hypermethylation at the Igf2-H19 locus is observed, which leads to an increase in expression of autocrine IGF-2 and a decrease in H19-expressed miR675, which leads to an increase in expression of the IGF-1 and INS receptors. This results in age-related increased sensitivity to GH/INS/IGF signaling and age-mediated VSEL depletion. As a consequence, there is a decrease in VSEL-generated TCSCs, which impairs tissue and organ rejuvenation. Moreover, VSELs deposited in adult tissues may, over time, become more quickly depleted by chronically elevated circulating levels of IGF-1 and INS, which engage the IGF1R and INSR expressed by these cells. This mechanism may contribute to accelerated aging observed in situations with high circulating levels of IGF-1 and INS (e.g., high calorie uptake)

Possible Homo sapiens genes, matched automatically to the figure's text: IGF1, IGF2, INS, MIR675, H19
